MNXR183961: endo-alpha-N-acetylgalactosaminidase

Reaction: Glycoprotein-L-serine-or-L-threonine + beta-D-galactosyl-(1->3)-N-acetyl-D-galactosamine = Core1 + H2O
Mass and charge balanced.
Compounds:
- Glycoprotein-L-serine-or-L-threonine (MNXM1091412; seedM:cpd36555), C3H5NO2*3, charge 1, SMILES [*][NH2+][C@H](C([*])=O)C([*])O
- beta-D-galactosyl-(1->3)-N-acetyl-D-galactosamine (MNXM5638; chebi:546807), C14H25NO11, charge 0, SMILES CC(=O)N[C@H]1C(O)O[C@H](CO)[C@H](O)[C@@H]1O[C@@H]1O[C@H](CO)[C@H](O)[C@H](O)[C@H]1O
- Core1 (MNXM744370; seedM:cpd37158), C17H28N2O12*3, charge 1, SMILES [*][NH2+][C@H](C([*])=O)C([*])O[C@H]1O[C@H](CO)[C@H](O)[C@H](O[C@@H]2O[C@H](CO)[C@H](O)[C@H](O)[C@H]2O)[C@H]1NC(C)=O
- H2O (WATER; mnx:WATER), H2O, charge 0, SMILES [H]O[H]
EC numbers: 3.2.1.97 (endo-alpha-N-acetylgalactosaminidase)

The same reaction in each source database:
- ModelSEED rxn41292: H2O + Core1 = beta-D-Galactopyranosyl-(1->3)-N-acetyl-D-galactosamine + Glycoprotein-L-serine-or-L-threonine
